Relations of Homo sapiens CNMD in Comparative Toxicogenomics Database, through Pathway Commons
Pathway Commons computed the links between genes from records about chemicals. Many just mean that two genes share a chemical or a treatment in the cited papers.

CNMD has its expression controlled by NOG [PMID 27188386]; NQO1 [PMID 19525446].
CNMD is affected by 2-palmitoylglycerol [PMID 37199045]; Arsenic Trioxide [PMID 18414637]; CGP 52608 [PMID 28238834]; actinomycin D [PMID 19525446]; aflatoxin B1 [PMID 27153756]; belinostat [PMID 26272509, 27188386]; benzo[a]pyrene [PMID 27901495]; bis(2-ethylhexyl) phthalate [PMID 31163220]; carbamazepine [PMID 25979313]; dorsomorphin [PMID 27188386]; entinostat [PMID 26272509, 27188386]; hydroquinone [PMID 19525446]; indometacin [PMID 24737281]; panobinostat [PMID 26272509, 27188386]; phenylmercury acetate [PMID 26272509, 27188386]; roxarsone [PMID 18414637]; trichostatin A [PMID 24935251, 26272509, 27188386]; triclosan [PMID 30336175, 30510588]; valproic acid [PMID 24383497, 24935251, 25979313, 26272509, 27188386, 28001369].
CNMD is in a complex with RORA.